Pathway figure: Rethinking HSF1 in stress, development and organismal health.
Paper: Rethinking HSF1 in stress, development and organismal health. Jian Li, et al. Trends Cell Biol. ;27(12):895-905. PMC5696061, F2
Automatic matches of the figure's words to Homo sapiens gene names (unchecked): MTOR, SIRT1, HSF1, EDC4, FBXW7, IGF1

Caption: Intercellular and intracellular signaling pathways converging on HSF1At the organismal level, HSF1 is subject to cell non-autonomous regulation by neuronal signaling (serotonin), insulin/IGF-1 signaling, germline stem cell (GSC) signaling and transcellular chaperone signaling. Within the cell, HSF1’s activity is regulated by signal pathways that sense nutrients and control cell proliferation. The three major metabolic sensors, AMPK, mTORC1 and SIRT1 control HSF1’s activity directly through post-translational modifications. AMPK also inhibits HSF1 indirectly through PGC-1α. mTORC1 activates translation, and the nascent polypeptides and newly synthesized proteins titrate chaperones from HSF1, leading to de-repression of HSF1. HSF1 also influence metabolism by activating expression of PGC-1α, promoting protein synthesis through co-translational folding, and maintaining cellular levels of NAD+ via the NAD+ salvage pathway (indicated by the red arrows). HSF1 is also regulated by key components of the RAS/MAPK and RAS/PI3K pathways including MEK, ERK and GSK3β through phosphorylation. The pocket protein Rb, an important cell cycle regulator, may also influence HSF1 activity considering it is a repressor of E2F/DP that serves as a co-activator of HSF1 in C. elegans larval development.
